Organism: Zymomonas mobilis subsp. mobilis (strain ATCC 31821 / ZM4 / CP4)

Sub-pathway: CoA from (R)-pantothenate
Step 1 of 5: Type III pantothenate kinase, gene coaX (ZMO1867), UniProt Q5NLB9, EC 2.7.1.33
  (R)-pantothenate + ATP = (R)-4'-phosphopantothenate + ADP + H(+) [RHEA:16373]
  Cofactors: NH4(+), K(+)
  Location: Cytoplasm
  Function: Catalyzes the phosphorylation of pantothenate (Pan), the first step in CoA biosynthesis.
  Evidence for the pathway: by sequence model
Step 4 of 5: Phosphopantetheine adenylyltransferase, gene coaD (ZMO0854), UniProt Q9RME4, EC 2.7.7.3
  (R)-4'-phosphopantetheine + ATP + H(+) = 3'-dephospho-CoA + diphosphate [RHEA:19801]
  Cofactors: Mg(2+)
  Location: Cytoplasm
  Evidence for the pathway: by sequence model
Step 5 of 5: Dephospho-CoA kinase, gene coaE (ZMO0040), UniProt Q5NRJ0, EC 2.7.1.24
  3'-dephospho-CoA + ATP = ADP + CoA + H(+) [RHEA:18245]
  Location: Cytoplasm
  Function: Catalyzes the phosphorylation of the 3'-hydroxyl group of dephosphocoenzyme A to form coenzyme A.
  Evidence for the pathway: by sequence model

Pathway: coenzyme A biosynthesis (cofactor biosynthesis) in Zymomonas mobilis subsp. mobilis (strain ATCC 31821 / ZM4 / CP4).
